Possible Homo sapiens genes, matched automatically to the figure's text: LRP6, LRP5, GSK3B, CTNNB1, MYC

Caption: Mouse breast carcinogenesis induced by the activation of the canonical Wnt pathway. CK1, casein kinase 1; DVL, Dishevelled; GSK3β, glycogen synthase kinase 3 beta; LRP5/6, low‐density lipoprotein receptor‐related proteins 5/6; MMTV, mouse mammary tumor virus; TCF/LEF, T‐cell factor/lymphoid enhancer factor
Paper: Wnt signaling in human and mouse breast cancer: Focusing on Wnt ligands, receptors and antagonists. Ping Yin, et al. Cancer Sci. 2018 Nov;109(11):3368-3375. PMC6215866, F1
Pathway figure: Mouse breast carcinogenesis induced by the activation of the canonical Wnt pathway
